GXIVsPLA2, CG17035 gene product from transcript CG17035-RD (Drosophila melanogaster)

Lipid-related gene in the LIPID MAPS Proteome Database (LMP008945). Gene ID 39734. UniProt Q9VUV6, B7Z059.

Synonyms: CG17035; Dmel\CG17035; GXIVsPLA
Map Location: 72B2-72B2
KEGG pathways: alpha-Linolenic acid metabolism; Arachidonic acid metabolism; Ether lipid metabolism; Glycerophospholipid metabolism; Linoleic acid metabolism; Metabolic pathways
Reactome pathways: Acyl chain remodelling of PC; Acyl chain remodelling of PE; Acyl chain remodelling of PG; Acyl chain remodelling of PI; Acyl chain remodelling of PS; Glycerophospholipid biosynthesis; Metabolism; Metabolism of lipids and lipoproteins; Phospholipid metabolism; Synthesis of PA
GO function: calcium ion binding (IEA); phospholipase A2 activity (IEA)
GO process: lipid catabolic process (IEA); phospholipid metabolic process (IEA)
GO component: extracellular region (IEA)
Domains: Phospholipase A2 domain; Phospholipase A2, active site; Phospholipase A2, group XII secretory